Protein lipoylation via endogenous pathway in Rhizobium etli (strain CIAT 652)

Class: Protein modification

Sub-pathway: protein N(6)-(lipoyl)lysine from octanoyl-[acyl-carrier-protein]
Step 1 of 2: Octanoyltransferase, gene lipB (RHECIAT_CH0002333), UniProt B3PP01, EC 2.3.1.181
  octanoyl-[ACP] + L-lysyl-[protein] = N(6)-octanoyl-L-lysyl-[protein] + holo-[ACP] + H(+) [RHEA:17665]
  Location: Cytoplasm
  Function: Catalyzes the transfer of endogenously produced octanoic acid from octanoyl-acyl-carrier-protein onto the lipoyl domains of lipoate-dependent enzymes. Lipoyl-ACP can also act as a substrate although octanoyl-ACP is likely to be the physiological substrate.
  Evidence for the pathway: by sequence model
Step 2 of 2: Lipoyl synthase, gene lipA (RHECIAT_CH0002038), UniProt B3PYS0, EC 2.8.1.8
  [[Fe-S] cluster scaffold protein carrying a second [4Fe-4S](2+) cluster] + N(6)-octanoyl-L-lysyl-[protein] + 2 oxidized [2Fe-2S]-[ferredoxin] + 2 S-adenosyl-L-methionine + 4 H(+) = [[Fe-S] cluster scaffold protein] + N(6)-[(R)-dihydrolipoyl]-L-lysyl-[protein] + 4 Fe(3+) + 2 hydrogen sulfide + 2 5'-deoxyadenosine + 2 L-methionine + 2 reduced [2Fe-2S]-[ferredoxin] [RHEA:16585]
  Cofactors: [4Fe-4S] cluster
  Location: Cytoplasm
  Function: Catalyzes the radical-mediated insertion of two sulfur atoms into the C-6 and C-8 positions of the octanoyl moiety bound to the lipoyl domains of lipoate-dependent enzymes, thereby converting the octanoylated domains into lipoylated derivatives.
  Evidence for the pathway: by sequence model
